MNXR144769: nadh dehydrogenase (ubiquinone)

Reaction: 4 PMF [side 1] + NADH [side 1] + ubiquinone-2 [side 1] = 4 PMF [side 2] + ubiquinol-6 [side 1] + NAD(+) [side 1]
Not balanced or not checked. Transport between compartments.

The same reaction in each source database:
- ModelSEED rxn12213 (nadh dehydrogenase (ubiquinone)): NADH [inside] + 5 H+ [inside] + Q [inside] = NAD [inside] + 4 H+ [outside] + Ubiquinol-6 [inside]
- ModelSEED rxn30642 (Complex_I; nadh dehydrogenase (ubiquinone)): NADH [inside] + 5 H+ [inside] + Q [inside] = NAD [inside] + 4 H+ [outside] + Ubiquinol-6 [inside]
